# Voltage-gated T-type calcium channel (ICaT)

Organism: Homo sapiens

## Subunits
Voltage-dependent T-type calcium channel subunit alpha-1H (CACNA1H, UniProt O95180). Voltage-sensitive calcium channels (VSCC) mediate the entry of calcium ions into excitable cells and are also involved in a variety of calcium-dependent processes, including muscle contraction, hormone or neurotransmitter release, gene expression, cell motility, cell division and cell death. The isoform alpha-1H gives rise to T-type calcium currents. T-type calcium channels belong to the "low-voltage activated (LVA)" group and are strongly blocked by nickel and mibefradil. A particularity of this type of channels is an opening at quite negative potentials, and a voltage-dependent inactivation. T-type channels serve pacemaking functions in both central neurons and cardiac nodal cells and support calcium signaling in secretory cells and vascular smooth muscle. They may also be involved in the modulation of firing patterns of neurons which is important for information processing as well as in cell growth processes
Voltage-dependent T-type calcium channel subunit alpha-1G (CACNA1G, UniProt O43497). Voltage-sensitive calcium channels (VSCC) mediate the entry of calcium ions into excitable cells and are also involved in a variety of calcium-dependent processes, including muscle contraction, hormone or neurotransmitter release, gene expression, cell motility, cell division and cell death. The isoform alpha-1G gives rise to T-type calcium currents. T-type calcium channels belong to the "low-voltage activated (LVA)" group and are strongly blocked by mibefradil. A particularity of this type of channels is an opening at quite negative potentials and a voltage-dependent inactivation. T-type channels serve pacemaking functions in both central neurons and cardiac nodal cells and support calcium signaling in secretory cells and vascular smooth muscle. They may also be involved in the modulation of firing patterns of neurons which is important for information processing as well as in cell growth processes

## Transport
Calcium: Extracellular Space => Cardiomyocyte, Cytosol; transporter in Cardiomyocyte, Cell Membrane
Calcium: Extracellular Space => Cytoplasm (Active); transporter in Cell Membrane

## Regulation
Amiodarone inhibits (-) Voltage-gated T-type calcium channel (ICaT)